N(7)-methylguanine-tRNA biosynthesis in Streptococcus pyogenes serotype M6 (strain ATCC BAA-946 / MGAS10394)

Class: tRNA modification

Member: tRNA (guanine-N(7)-)-methyltransferase, gene trmB (M6_Spy1462), UniProt Q5XAG6, EC 2.1.1.33
  guanosine(46) in tRNA + S-adenosyl-L-methionine = N(7)-methylguanosine(46) in tRNA + S-adenosyl-L-homocysteine [RHEA:42708]
  Function: Catalyzes the formation of N(7)-methylguanine at position 46 (m7G46) in tRNA.
  Evidence for the pathway: by sequence model
